MNXR140795: leucodelphinidin:NADP+ 4-oxidoreductase

Reaction: H(+) + (2R,3R)-dihydromyricetin + NADPH = (2R,3S,4S)-leucodelphinidin + NADP(+)
Mass and charge balanced.
Compounds:
- H(+) (MNXM1; mnx:PROTON), H, charge 1, SMILES [H+]
- (2R,3R)-dihydromyricetin (MNXM733711; chebi:28429), C15H12O8, charge 0, SMILES O=C1C2=C(O)C=C(O)C=C2O[C@H](C2=CC(O)=C(O)C(O)=C2)[C@H]1O
- NADPH (MNXM738702; chebi:57783), C21H26N7O17P3, charge -4, SMILES NC(=O)C1=CN([C@@H]2O[C@H](COP(=O)([O-])OP(=O)([O-])OC[C@H]3O[C@@H](N4C=NC5=C4N=CN=C5N)[C@H](OP(=O)([O-])[O-])[C@@H]3O)[C@@H](O)[C@H]2O)C=CC1
- (2R,3S,4S)-leucodelphinidin (MNXM3639; chebi:6417), C15H14O8, charge 0, SMILES OC1=CC2=C(C(O)=C1)[C@H](O)[C@H](O)[C@@H](C1=CC(O)=C(O)C(O)=C1)O2
- NADP(+) (MNXM5; chebi:58349), C21H25N7O17P3, charge -3, SMILES NC(=O)C1=CC=C[N+]([C@@H]2O[C@H](COP(=O)([O-])OP(=O)([O-])OC[C@H]3O[C@@H](N4C=NC5=C4N=CN=C5N)[C@H](OP(=O)([O-])[O-])[C@@H]3O)[C@@H](O)[C@H]2O)=C1
EC numbers: 1.1.1.219 (dihydroflavanol 4-reductase)

The same reaction in each source database:
- KEGG R05038 (leucodelphinidin:NADP+ 4-oxidoreductase): Leucodelphinidin + NADP+ <=> Dihydromyricetin + NADPH + H+
- MetaCyc RXN-7784: (2R,3S,4S)-leucodelphinidin + NADP+ <= (+)-dihydromyricetin + NADPH + 2 H+
- ModelSEED rxn03413 (leucodelphinidin:NADP+ 4-oxidoreductase; R05038): NADP + Leucodelphinidin = NADPH + H+ + Ampelopsin
- ModelSEED rxn38437 (RXN-7784.e; leucodelphinidin:NADP+ 4-oxidoreductase): NADPH + H+ + Ampelopsin = NADP + Leucodelphinidin
